INMT (Homo sapiens): relations recorded in Recon X
The pairs below are inferred automatically from reactions and complexes. Any citations are for those, not for the pair itself.

INMT catalyses a step that follows the step catalysed by CYP27A1 [PMID 2403362]; GAMT [PMID 2001229]; MAT1A [PMID 2897456, 3350800, 9175157, 10514445, 10552930, 10644686 and 1 more]; MAT2A [PMID 2897456, 3350800, 9175157, 10514445, 10552930, 10644686 and 1 more]; MAT2B [PMID 2897456, 3350800, 9175157, 10514445, 10552930, 10644686 and 1 more]; SLC22A1 [PMID 12883891]; SLC22A2 [PMID 12883891]; SLC6A4 [PMID 12719981].
INMT catalyses a step that precedes the step catalysed by AHCY [PMID 2596825, 2897456, 3350800, 9586999, 10552930, 12590576 and 2 more]; CYP27A1 [PMID 2403362]; GAMT [PMID 2001229].
INMT controls consumption of S-adenosyl-L-methionine; serotonin(1+).
INMT controls production of N-methylserotonin; S-adenosyl-L-homocysteine.